trifloxystrobin
Mus musculus, Comparative Toxicogenomics Database, MeSH C467051

Effects on cell and tissue processes:
- trifloxystrobin results in increased negative regulation of hh target transcription factor activity, in NIH 3T3 Cells (PMID 30818834)
- trifloxystrobin inhibits the reaction [Vitamin A results in increased positive regulation of retinoic acid receptor signaling pathway], in Embryo, Mammalian, Fibroblasts, Cell Line (PMID 30818834)
